Tifuvirtide Drug Metabolism (SMP0127909)

Organism: Homo sapiens
Category: Metabolic

Compounds and other labels in the diagram:
Amino acids; Protein